EC 1.11.1.9: glutathione peroxidase (BRENDA) (part 8 of 8)
Reaction: 2 glutathione + H2O2 = glutathione disulfide + 2 H2O

Purification:
- ammonium sulfate precipitation and Mono P HR 5/20 column chromatography; Piaractus mesopotamicus [Cunha Bastos 2007]
- by dialysis (20 kDa membrane cutoff), gel-filtration and ion-exchange chromatography; Saccharomyces boulardii (nom. inval.) [Badr 2021]
- by ethanol-chloroform treatment, acetone precipitation and ion exchange chromatography; Camelus dromedarius [Chafik 2019]
- DEAE-cellulose column chromatography, Sephadex G-25 gel filtration, and Toyopearl HW-65 column chromatography; Rattus norvegicus [Shulgin 2008]
- glutathione-Sepharose column chromatography and HiTrap SP FF column chromatography; Schistosoma mansoni [Dimastrogiovanni 2009]
- Ni-NTA resin column chromatography and Superdex 75 gel filtration; Drosophila melanogaster [Tosatto 2008]
- nickel-agarose column chromatography; Homo sapiens [Zheng 2008]
- oxidized and reduced form; Ovis aries [Ganther 1984]
- Superdex 75 gel filtration and DEAE column chromatography; Schistosoma mansoni, Paragonimus westermani, Brugia pahangi, Schistosoma japonicum [Bae 2009]

Application:
- analysis (activity is important in predicting tissue redox state); Mus musculus, Homo sapiens, Rattus norvegicus [Yang 2006b]
- analysis (method of measuring of glutathione peroxidase activity using H2O2. At a concentration of reduced glutathione of 0.55 mM, the concentration of H2O2 of 0.192 mM is saturating for glutathione peroxidase. The duration of incubation does not exceed 60 sec, if 13% homogenate is used); Mus musculus [Razygraev 2018]
- medicine (for patients with sepsis, geometric mean Gpx3 bioactivity is 78.13 U/l , significantly lower than for normal subjects with 108.21 U/l. The GPx3 protein concentration is significantly lower in patients with sepsis than in normal subjects, with the mean Gpx3 value of 0.78 vs 3.10 microg/ml, respectively. A positive correlation is observed between the Gpx3 bioactivity and its corresponding protein concentration in septic serum samples, regardless of gender or age difference); Homo sapiens [Lee 2019]
- medicine (in liver, by 24 h, exposure to alow dose of Cd causes 13% loss of Gpx4a expression. At higher dose, Cd leads to 40% decrease in Gpx4a expression. Longer exposure periods cause about 20% loss of liver Gpx4a expression by low Cd dose); Oncorhynchus kisutch [Wang 2012]
- medicine (olfactory isoform Gpx4b mRNA expression is not extensively modulated by presence of cadmium ions. In liver, by 24 h, exposure to alow dose of Cd causes 18% loss of Gpx4b expression. At higher dose, Cd leads to 37% decrease in Gpx4b expression. Longer exposure periods cause about 22% loss of liver Gpx4b expression by low Cd dose, whereas at higher Cd exposures, a 33% loss in Gpx4b expression is observed); Oncorhynchus kisutch [Wang 2012]
- medicine (the activities of superoxide dismutase and glutathione peroxidase in a population chronically exposed to high levels of radon indoors does not differ from those in the control group (0.37 versus 0.28 U/mg protein and 8.46 versus 8.34 U/mg protein). For both populations, there is a significant positive correlation between superoxide dismutase and glutathione peroxidase activities. No significant effects of gender, age, smoking habit, and body mass index on superoxide dismutase and glutathione peroxidase activities are found for both groups); Homo sapiens [Ramadhani 2022]
- medicine (the enzyme has potential therapeutic value as an antioxidant, but its pharmacological development is limited because the enzyme uses a selenocysteine as its catalytic group and it is difficult to generate selenium-containing proteins with traditional recombinant DNA technology); Rattus norvegicus [Ren 2002]
- synthesis (construction of a smart artificial glutathione peroxidase triggered by directed self-assembly of supraamphiphiles composed of cyclodextrin-based telluronic acid. The nanostructures conveniently link the catalytic center of glutathione peroxidase and thermosensitive polymer to the host cyclodextrin molecules.By changing the temperature, the peroxidase activity can be switched on and off); synthetic construct [Wang 2014]
- synthesis (construction of recombinant proteins carrying both the activity of human glutathione peroxidase and Alvinella pompejana superoxide dismutase and expression in a single protein production system. The best construct displays excellent antioxidant capacity and synergistic effects of hte two activities); Homo sapiens [Guan 2017]
- synthesis (preparation of a supramolecular artificial glutathione peroxidase based on a supramolecular graft copolymer and the catalytic center ADA-Te-OH. The artificial glutathione peroxidase was constructed by supramolecular host-guest self-assembly and displays noticeable temperature-dependent catalytic activity and typical saturation kinetics behavior. The change in the self-assembled structure during the temperature-dependent process plays a significant role in the temperature-dependent catalytic behavior); synthetic construct [Yin 2015]

Names used:
- 2-SeCD (GPX mimic); Homo sapiens [Huo 2008]
- 3,3'-telluro-bis(proapne-3,1-diyl)adamantane carboxylate; synthetic construct [Jiao 2015]
- ADA-Te-OH; synthetic construct [Jiao 2015]
- ATGPX3; Arabidopsis thaliana [Miao 2006]
- c-GPx4 (cytosolic isozyme); Rattus norvegicus [Savaskan 2007b]
- c-GPx4 (isoform, cytosolic GPx4); Mus musculus [Savaskan 2007a]
- Cellular glutathione peroxidase; Bos taurus [Durmaz 2007]
- cgd3_460; Cryptosporidium parvum [Kang 2014]
- cGPx; Homo sapiens [Steinbrenner 2006]
- ebselen (GPX mimic); Homo sapiens [Huo 2008]
- G-6137 (commercial preparation); Bos taurus [Durmaz 2007]
- glutathione peroxidase 1; Homo sapiens, Mus musculus, Rattus norvegicus [Zhang 2005, Yang 2010]
- glutathione peroxidase 2; Mus musculus [Banning 2008]
- glutathione peroxidase 3; Saccharomyces cerevisiae, Arabidopsis thaliana, Homo sapiens [Kho 2006, Miao 2006, Lee 2007, Yu 2007, Chung 2009]
- glutathione peroxidase 4; Homo sapiens, Mus musculus [Ran 2004, Savaskan 2007a]
- glutathione peroxidase Gpx2; Mus musculus [Esworthy 2005]
- glutathione peroxidase Gpx3; Saccharomyces cerevisiae [Yang 2006a]
- glutathione peroxidase-1; Mus musculus, Homo sapiens, Rattus norvegicus [Lei 2005, Chrissobolis 2008, He 2009, Maseko 2014]
- glutathione peroxidase-2; Rattus norvegicus [Bartel 2007, Maseko 2014]
- glutathione peroxidase-3; Homo sapiens [Westphal 2009]
- glutathione peroxidase-4; Rattus norvegicus [Savaskan 2007b]
- glutathione-dependent peroxidase I; Trypanosoma cruzi [Wilkinson 2002b]
- glutathione:hydrogen-peroxide oxidoreductase; Diplodus cervinus [Branco 2012]
- GPX; Rattus norvegicus, Bos taurus, Mus musculus, Homo sapiens, Drosophila melanogaster, Sus scrofa, Ovis aries, Metapenaeus ensis, Hordeum vulgare, Procambarus clarkii, Palaemon carinicauda, Diplodus cervinus, Portunus trituberculatus [Ren 2002, Park 2003, Yang 2006b, Ballihaut 2007, Tosatto 2008, Eybl 2007, Liu 2008, Robertson 2007, Zheng 2008, Huo 2008, Thirunavukkarasu 2008, Jacobson 2007, Jelezarsky 2008, Sobekova 2009, Gudmundsdottir 2008, Tsuru-Aoyagi 2009, Ha 2009, Wu 2010, Espinoza 2008, Haluskova 2009, Takata 2009, Franco 2009, Liu 2011, Xia 2013, Duan 2013]
- GPX; further papers [Branco 2012, Li 2016]
- Gpx-1; Mus musculus, Homo sapiens, Piaractus mesopotamicus, Bos taurus, Gobio gobio, Rattus norvegicus [McLean 2005, Cunha Bastos 2007, Chrissobolis 2008, Durmaz 2007, Doyen 2012, Maseko 2014]
- Gpx-1 (previously known as cytosolic GPx or cGPx); Homo sapiens [Toppo 2008]
- GPx-2; Rattus norvegicus [Bartel 2007, Maseko 2014]
- GPx-2 (previously known as GSHPx-GI); Homo sapiens [Toppo 2008]
- GPx-3; Homo sapiens [Westphal 2009]
- GPx-3 (previously known as plasma GPx or pGPx); Homo sapiens [Toppo 2008]
- GPx-4; Homo sapiens [Ding 2007]
- GPx-4 (previously known as PHGPx); Homo sapiens [Toppo 2008]
- GPx-5 (previously known as epididymal GPx or eGPx); Homo sapiens [Toppo 2008]
- GPx-6 (previously named olfactory-metabolizing protein or OMP); Homo sapiens [Toppo 2008]
- GPx-7 (the isozyme has only low glutathione peoxidase activity); Homo sapiens [Toppo 2008]
- GPx-8; Homo sapiens [Toppo 2008]
- GPX1; Rattus norvegicus, Mus musculus, Homo sapiens, Bos taurus, Oryctolagus cuniculus, Paragonimus westermani [Drew 2005, Lei 2005, Romanowska 2007, Drevet 2006, Bae 2009, He 2009, Yang 2010, Guan 2017, Guo 2014, Yun 2019]
- GPX1 (isozyme); Homo sapiens [Schmutzler 2007]
- Gpx2; Rattus norvegicus, Mus musculus, Homo sapiens, Paragonimus westermani [Drew 2005, Esworthy 2005, Drevet 2006, Bae 2009, Banning 2008, Guo 2015]
- GPX3; Mus musculus, Homo sapiens, Rattus norvegicus, Bos taurus, Saccharomyces cerevisiae, Scylla paramamosain [Drevet 2006, Lee 2007, Yu 2007, Bae 2009, Chung 2009, Song 2014, Lee 2019, Cheng 2020]
- GPX3 (isozyme); Homo sapiens [Schmutzler 2007]
- GPx4; Homo sapiens, Mus musculus, Rattus norvegicus, Sus scrofa, Schistosoma mansoni, Oncorhynchus kisutch, Podarcis siculus [Romanowska 2007, Drevet 2006, Savaskan 2007a, Savaskan 2007b, Dimastrogiovanni 2009, Wang 2012, Guerriero 2019]
- GPx4 (isozyme); Homo sapiens [Schmutzler 2007]
- GPX5; Mus musculus, Homo sapiens, Rattus norvegicus, Bos taurus, Canis lupus familiaris [Drevet 2006]
- GSH peroxidase; Rattus norvegicus [Nogales 2013]
- GSH-Px; Homo sapiens, Gallus gallus, Bos taurus [Kaynar 2005, Barschak 2007, Prasad 2008, Wang 2009, Pilarczyk 2012]
- GSHPx; Mus musculus [Matsushima 2006]
- intracellular GpX; Globodera rostochiensis [Jones 2004]
- m-GPx4 (isoform, mitochondrial GPx4); Mus musculus [Savaskan 2007a]
- m-GPx4 (mitochondrial isozyme); Rattus norvegicus [Savaskan 2007b]
- n-GPx4 (isoform, nuclear GPx4); Mus musculus [Savaskan 2007a]
- n-GPx4 (nuclear isozyme); Rattus norvegicus [Savaskan 2007b]
- Os02g0664000 (locus name); Oryza sativa [Passaia 2013]
- OsGPX5; Oryza sativa [Wang 2017b]
- PGdx; Haemophilus influenzae [Pauwels 2003]
- pGPx; Bos taurus [Yamasaki 2006]
- PHGPX; Mus musculus [Savaskan 2007a]
- phospholipid glutathione peroxidase; Schistosoma mansoni [Dimastrogiovanni 2009]
- phospholipid hydroperoxide glutathione peroxidase; Mus musculus, Homo sapiens [Savaskan 2007a, Ding 2007]
- phospholipid hydroperoxide glutathione peroxidase, nuclear form (n-PHGPx); Homo sapiens, Rattus norvegicus, Equus caballus [Bertelsmann 2007]
- phospholipid hydroperoxide Gpx; Schistosoma mansoni [Dimastrogiovanni 2009]
- plasma glutathione peroxidase; Bos taurus [Yamasaki 2006]
- prion protein Ure2; Saccharomyces cerevisiae [Bai 2004]
- Se-GPx; Gobio gobio, Ruditapes philippinarum [Doyen 2012, Zhang 2011]
- Se-hGSTZ1-1; Homo sapiens [Zheng 2008]
- Se-scFv-B3 (GPX mimic); Homo sapiens [Huo 2008]
- secreted GpX; Globodera rostochiensis [Jones 2004]
- SeGPx; Diplodus cervinus [Branco 2012]
- selenium containing glutathione transferase zeta1-1; Homo sapiens [Zheng 2008]
- selenium-dependent glutathione peroxidase; Unio tumidus, Gobio gobio, Ruditapes philippinarum, Palaemon carinicauda [Doyen 2006, Doyen 2012, Zhang 2011, Duan 2013]
- seleno-dependent glutathione peroxidase 1; Diplodus cervinus [Branco 2012]
- selenosubtilisin (artificial enzyme that imitates the active site of antioxidant selenoenzyme glutathione peroxidase, the imprinted selenium-containing protein exhibits remarkable GPx activity); Homo sapiens [Liu 2008]
- snGPx; Homo sapiens, Rattus norvegicus, Equus caballus [Bertelsmann 2007]
- TcGPXI; Trypanosoma cruzi [Wilkinson 2002b]
- TTHERM_00046090; Tetrahymena thermophila [Ferro 2020]
- TTHERM_00046110; Tetrahymena thermophila [Ferro 2020]
- TTHERM_01099010; Tetrahymena thermophila [Ferro 2020]
- Ure2; Saccharomyces cerevisiae [Bai 2004]

References:
[Ganther 1984] Ganther, H.E.; Kraus, R.J. Oxidation states of glutathione peroxidase (1984), Methods Enzymol., 107, 593-602.
[Ren 2002] Ren, X.; Jemth, P.; Board, P.G.; Luo, G.; Mannervik, B.; Liu, J.; Zhang, K.; Shen, J. A semisynthetic glutathione peroxidase with high catalytic efficiency. Selenoglutathione transferase (2002), Chem. Biol., 9, 789-794.
[Park 2003] Park, Y.S.; Koh, Y.H.; Takahashi, M.; Miyamoto, Y.; Suzuki, K.; Dohmae, N.; Takio, K.; Honke, K.; Taniguchi, N. Identification of the binding site of methylglyoxal on glutathione peroxidase: methylglyoxal inhibits glutathione peroxidase activity via binding to glutathione binding sites Arg 184 and 185 (2003), Free Radic. Res., 37, 205-211.
[Jones 2004] Jones, J.T.; Reavy, B.; Smant, G.; Prior, A.E. Glutathione peroxidases of the potato cyst nematode Globodera rostochiensis (2004), Gene, 324, 47-54.
[Wilkinson 2002b] Wilkinson, S.R.; Meyer, D.J.; Taylor, M.C.; Bromley, E.V.; Miles, M.A.; Kelly, J.M. The Trypanosoma cruzi enzyme TcGPXI is a glycosomal peroxidase and can be linked to trypanothione reduction by glutathione or tryparedoxin (2002), J. Biol. Chem., 277, 17062-17071.
[Pauwels 2003] Pauwels, F.; Vergauwen, B.; Vanrobaeys, F.; Devreese, B.; Van Beeumen, J.J. Purification and characterization of a chimeric enzyme from Haemophilus influenzae Rd that exhibits glutathione-dependent peroxidase activity (2003), J. Biol. Chem., 278, 16658-16666.
[Bai 2004] Bai, M.; Zhou, J.M.; Perrett, S. The yeast prion protein Ure2 shows glutathione peroxidase activity in both native and fibrillar forms (2004), J. Biol. Chem., 279, 50025-50030.
[Ran 2004] Ran, Q.; Liang, H.; Gu, M.; Qi, W.; Walter, C.A.; Roberts, L.J.2nd.; Herman, B.; Richardson, A.; Van Remmen, H. Transgenic mice overexpressing glutathione peroxidase 4 are protected against oxidative stress-induced apoptosis (2004), J. Biol. Chem., 279, 55137-55146.
[Yang 2006a] Yang, Z.; Zhou, C.Z. Purification, crystallization and preliminary X-ray analysis of glutathione peroxidase | from Saccharomyces cerevisiae (2006), Acta Crystallogr. Sect. F, 62, 593-596.
[Matsushima 2006] Matsushima, S.; Kinugawa, S.; Ide, T.; Matsusaka, H.; Inoue, N.; Ohta, Y.; Yokota, T.; Sunagawa, K.; Tsutsui, H. Overexpression of glutathione peroxidase attenuates myocardial remodeling and preserves diastolic function in diabetic heart (2006), Am. J. Physiol. Heart Circ. Physiol., 291, H2237-H2245.
[Kho 2006] Kho, C.W.; Lee, P.Y.; Bae, K.H.; Cho, S.; Lee, Z.W.; Park, B.C.; Kang, S.; Lee, d.o.H.; Park, S.G. Glutathione peroxidase 3 of Saccharomyces cerevisiae regulates the activity of methionine sulfoxide reductase in a redox state-dependent way (2006), Biochem. Biophys. Res. Commun., 348, 25-35.
[Kaynar 2005] Kaynar, H.; Meral, M.; Turhan, H.; Keles, M.; Celik, G.; Akcay, F. Glutathione peroxidase, glutathione-S-transferase, catalase, xanthine oxidase, Cu-Zn superoxide dismutase activities, total glutathione, nitric oxide, and malondialdehyde levels in erythrocytes of patients with small cell and non-small cell lung cancer (2005), Cancer Lett., 227, 133-139.
[Yamasaki 2006] Yamasaki, T.; Tahara, K.; Takano, S.; Inoue-Murayama, M.; Rose, M.T.; Minashima, T.; Aso, H.; Ito, S. Mechanism of plasma glutathione peroxidase production in bovine adipocytes (2006), Cell Tissue Res., 326, 139-147.
[Zhang 2005] Zhang, Y.; Handy, D.E.; Loscalzo, J. Adenosine-dependent induction of glutathione peroxidase 1 in human primary endothelial cells and protection against oxidative stress (2005), Circ. Res., 96, 831-837.
[Doyen 2006] Doyen, P.; Vasseur, P.; Rodius, F. Identification, sequencing and expression of selenium-dependent glutathione peroxidase transcript in the freshwater bivalve Unio tumidus exposed to Aroclor 1254 (2006), Comp. Biochem. Physiol. C, 144, 122-129.
[McLean 2005] McLean, C.W.; Mirochnitchenko, O.; Claus, C.P.; Noble-Haeusslein, L.J.; Ferriero, D.M. Overexpression of glutathione peroxidase protects immature murine neurons from oxidative stress (2005), Dev. Neurosci., 27, 169-175.
[Drew 2005] Drew, J.E.; Farquharson, A.J.; Arthur, J.R.; Morrice, P.C.; Duthie, G.G. Novel sites of cytosolic glutathione peroxidase expression in colon (2005), FEBS Lett., 579, 6135-6139.
[Steinbrenner 2006] Steinbrenner, H.; Bilgic, E.; Alili, L.; Sies, H.; Brenneisen, P. Selenoprotein P protects endothelial cells from oxidative damage by stimulation of glutathione peroxidase expression and activity (2006), Free Radic. Res., 40, 936-943.
[Lei 2005] Lei, X.G.; Cheng, W.H. New roles for an old selenoenzyme: evidence from glutathione peroxidase-1 null and overexpressing mice (2005), J. Nutr., 135, 2295-2298.
[Esworthy 2005] Esworthy, R.S.; Yang, L.; Frankel, P.H.; Chu, F.F. Epithelium-specific glutathione peroxidase, Gpx2, is involved in the prevention of intestinal inflammation in selenium-deficient mice (2005), J. Nutr., 135, 740-745.
[Romanowska 2007] Romanowska, M.; Kikawa, K.D.; Fields, J.R.; Maciag, A.; North, S.L.; Shiao, Y.H.; Kasprzak, K.S.; Anderson, L.M. Effects of selenium supplementation on expression of glutathione peroxidase isoforms in cultured human lung adenocarcinoma cell lines (2007), Lung Cancer, 55, 35-42.
[Drevet 2006] Drevet, J.R. The antioxidant glutathione peroxidase family and spermatozoa: a complex story (2006), Mol. Cell. Endocrinol., 250, 70-79.
[Miao 2006] Miao, Y.; Lv, D.; Wang, P.; Wang, X.C.; Chen, J.; Miao, C.; Song, C.P. An Arabidopsis glutathione peroxidase functions as both a redox transducer and a scavenger in abscisic acid and drought stress responses (2006), Plant Cell, 18, 2749-2766.
[Yang 2006b] Yang, M.S.; Chan, H.W.; Yu, L.C. Glutathione peroxidase and glutathione reductase activities are partially responsible for determining the susceptibility of cells to oxidative stress (2006), Toxicology, 226, 126-130.
[Ballihaut 2007] Ballihaut, G.; Mounicou, S.; Lobinski, R. Multitechnique mass-spectrometric approach for the detection of bovine glutathione peroxidase selenoprotein: focus on the selenopeptide (2007), Anal. Bioanal. Chem., 388, 585-591.
[Toppo 2008] Toppo, S.; Vanin, S.; Bosello, V.; Tosatto, S.C. Evolutionary and structural insights into the multifaceted glutathione peroxidase (Gpx) superfamily (2008), Antioxid. Redox Signal., 10, 1501-1514.
[Tosatto 2008] Tosatto, S.C.; Bosello, V.; Fogolari, F.; Mauri, P.; Roveri, A.; Toppo, S.; Flohe, L.; Ursini, F.; Maiorino, M. The catalytic site of glutathione peroxidases (2008), Antioxid. Redox Signal., 10, 1515-1526.
[Lee 2007] Lee, P.Y.; Kho, C.W.; Lee, d.o..H.; Kang, S.; Kang, S.; Lee, S.C.; Park, B.C.; Cho, S.; Bae, K.H.; Park, S.G. Glutathione peroxidase 3 of Saccharomyces cerevisiae suppresses non-enzymatic proteolysis of glutamine synthetase in an activity-independent manner (2007), Biochem. Biophys. Res. Commun., 362, 405-409.
[Bertelsmann 2007] Bertelsmann, H.; Kuehbacher, M.; Weseloh, G.; Kyriakopoulos, A.; Behne, D. Sperm nuclei glutathione peroxidases and their occurrence in animal species with cysteine-containing protamines (2007), Biochim. Biophys. Acta, 1770, 1459-1467.
[Cunha Bastos 2007] Cunha Bastos, V.L.; Salles, J.B.; Valente, R.H.; Leon, I.R.; Perales, J.; Dantas, R.F.; Albano, R.M.; Bastos, F.F.; Cunha Bastos, J. Cytosolic glutathione peroxidase from liver of pacu (Piaractus mesopotamicus), a hypoxia-tolerant fish of the Pantanal (2007), Biochimie, 89, 1332-1342.
[Savaskan 2007a] Savaskan, N.E.; Ufer, C.; Kuehn, H.; Borchert, A. Molecular biology of glutathione peroxidase 4: from genomic structure to developmental expression and neural function (2007), Biol. Chem., 388, 1007-1017.
[Schmutzler 2007] Schmutzler, C.; Mentrup, B.; Schomburg, L.; Hoang-Vu, C.; Herzog, V.; Koehrle, J. Selenoproteins of the thyroid gland: expression, localization and possible function of glutathione peroxidase 3 (2007), Biol. Chem., 388, 1053-1059.
[Eybl 2007] Eybl, V.; Kotyzova, D.; Sykora, J.; Topolcan, O.; Pikner, R.; Mihaljevic, M.; Brtko, J.; Glattre, E. Effects of selenium and tellurium on the activity of selenoenzymes glutathione peroxidase and type I iodothyronine deiodinase, trace element thyroid level, and thyroid hormone status in rats (2007), Biol. Trace Elem. Res., 117, 105-114.
[Liu 2008] Liu, L.; Mao, S.Z.; Liu, X.M.; Huang, X.; Xu, J.Y.; Liu, J.Q.; Luo, G.M.; Shen, J.C. Functional mimicry of the active site of glutathione peroxidase by glutathione imprinted selenium-containing protein (2008), Biomacromolecules, 9, 363-368.
[Bartel 2007] Bartel, J.; Bartz, T.; Wolf, C.; Charkiewicz, E.; Kuhbacher, M.; Pohl, T.; Kyriakopoulos, A. Activity of the glutathione peroxidase-2. Differences in the selenium-dependent expression between colon and small intestine (2007), Cancer Genomics Proteomics, 4, 369-372.
[Yu 2007] Yu, Y.P.; Yu, G.; Tseng, G.; Cieply, K.; Nelson, J.; Defrances, M.; Zarnegar, R.; Michalopoulos, G.; Luo, J.H. Glutathione peroxidase 3, deleted or methylated in prostate cancer, suppresses prostate cancer growth and metastasis (2007), Cancer Res., 67, 8043-8050.
[Robertson 2007] Robertson, R.P.; Harmon, J.S. Pancreatic islet beta-cell and oxidative stress: the importance of glutathione peroxidase (2007), FEBS Lett., 581, 3743-3748.
[Savaskan 2007b] Savaskan, N.E.; Borchert, A.; Braeuer, A.U.; Kuhn, H. Role for glutathione peroxidase-4 in brain development and neuronal apoptosis: specific induction of enzyme expression in reactive astrocytes following brain injury (2007), Free Radic. Biol. Med., 43, 191-201.
[Chrissobolis 2008] Chrissobolis, S.; Didion, S.P.; Kinzenbaw, D.A.; Schrader, L.I.; Dayal, S.; Lentz, S.R.; Faraci, F.M. Glutathione peroxidase-1 plays a major role in protecting against angiotensin II-induced vascular dysfunction (2008), Hypertension, 51, 872-877.
[Zheng 2008] Zheng, K.; Board, P.G.; Fei, X.; Sun, Y.; Lv, S.; Yan, G.; Liu, J.; Shen, J.; Luo, G. A novel selenium-containing glutathione transferase zeta1-1, the activity of which surpasses the level of some native glutathione peroxidases (2008), Int. J. Biochem. Cell Biol., 40, 2090-2097.
[Barschak 2007] Barschak, A.G.; Sitta, A.; Deon, M.; Barden, A.T.; Schmitt, G.O.; Dutra-Filho, C.S.; Wajner, M.; Vargas, C.R. Erythrocyte glutathione peroxidase activity and plasma selenium concentration are reduced in maple syrup urine disease patients during treatment (2007), Int. J. Dev. Neurosci., 25, 335-338.
[Durmaz 2007] Durmaz, A.; Dikmen, N. Homocysteine effects on cellular glutathione peroxidase (GPx-1) activity under in vitro conditions (2007), J. Enzyme Inhib. Med. Chem., 22, 733-738.
[Prasad 2008] Prasad, C.V.; Kodliwadmath, M.V.; Kodliwadmath, G.B. Erythrocyte glutathione peroxidase, glutathione reductase activities and blood glutathione content in leprosy (2008), J. Infect., 56, 469-473.
[Huo 2008] Huo, R.; Wei, J.; Xu, J.; Lv, S.; Zheng, Q.; Yan, F.; Su, J.; Fan, J.; Li, J.; Duan, Y.; Yu, Y.; Jin, F.; Sun, W.; Shi, Y.; Cong, D.; Li, W.; Yan, G.; Luo, G. Human catalytic antibody Se-scFv-B3 with high glutathione peroxidase activity (2008), J. Mol. Recognit., 21, 324-329.
[Ding 2007] Ding, W.Q.; Lind, S.E. Phospholipid hydroperoxide glutathione peroxidase plays a role in protecting cancer cells from docosahexaenoic acid-induced cytotoxicity (2007), Mol. Cancer Ther., 6, 1467-1474.
[Thirunavukkarasu 2008] Thirunavukkarasu, C.; Premkumar, K.; Sheriff, A.K.; Sakthisekaran, D. Sodium selenite enhances glutathione peroxidase activity and DNA strand breaks in hepatoma induced by N-nitrosodiethylamine and promoted by phenobarbital (2008), Mol. Cell. Biochem., 310, 129-139.
[Jacobson 2007] Jacobson, G.A.; Yee, K.C.; Ng, C.H. Elevated plasma glutathione peroxidase concentration in acute severe asthma: comparison with plasma glutathione peroxidase activity, selenium and malondialdehyde (2007), Scand. J. Clin. Lab. Invest., 67, 423-430.
[Jelezarsky 2008] Jelezarsky, L.; Vaisberg, C.h.; Chaushev, T.; Sapundjiev, E. Localization and characterization of glutathione peroxidase (GPx) in boar accessory sex glands, seminal plasma, and spermatozoa and activity of GPx in boar semen (2008), Theriogenology, 69, 139-145.
[Sobekova 2009] Sobekova, A.; Holovska, K.; Lenartova, V.; Legath, J.; Javorsky, P. The alteration of glutathione peroxidase activity in rat organs after lead exposure (2009), Acta Physiol. Hung., 96, 37-44.
[Gudmundsdottir 2008] Gudmundsdottir, K.B.; Kristinsson, J.; Sigurdarson, S.; Eiriksson, T.; Johannesson, T. Glutathione peroxidase (GPX) activity in blood of ewes on farms in different scrapie categories in Iceland (2008), Acta Vet. Scand., 50, 23.
[Tsuru-Aoyagi 2009] Tsuru-Aoyagi, K.; Potts, M.B.; Trivedi, A.; Pfankuch, T.; Raber, J.; Wendland, M.; Claus, C.P.; Koh, S.E.; Ferriero, D.; Noble-Haeusslein, L.J. Glutathione peroxidase activity modulates recovery in the injured immature brain (2009), Ann. Neurol., 65, 540-549.
[Shulgin 2008] Shulgin, K.; Popova, T.; Rakhmanova, T. Isolation and purification of glutathione peroxidase (2008), Appl. Biochem. Microbiol., 44, 247-250.
[Wang 2009] Wang, Y. Differential effects of sodium selenite and nano-Se on growth performance, tissue Se distribution, and glutathione peroxidase activity of avian broiler (2009), Biol. Trace Elem. Res., 128, 184-190.
[Ha 2009] Ha, E.J.; Smith, A.M. Selenium-dependent glutathione peroxidase activity is increased in healthy post-menopausal women (2009), Biol. Trace Elem. Res., 131, 90-95.
[Bae 2009] Bae, Y.; Cai, G.; Kim, S.; Zo, Y.; Kong, Y. Modular evolution of glutathione peroxidase genes in association with different biochemical properties of their encoded proteins in invertebrate animals (2009), BMC Evol. Biol., 9, 72.
[Banning 2008] Banning, A.; Kipp, A.; Schmitmeier, S.; Loewinger, M.; Florian, S.; Krehl, S.; Thalmann, S.; Thierbach, R.; Steinberg, P.; Brigelius-Flohe, R. Glutathione peroxidase 2 inhibits cyclooxygenase-2-mediated migration and invasion of HT-29 adenocarcinoma cells but supports their growth as tumors in nude mice (2008), Cancer Res., 68, 9746-9753.
[Wu 2010] Wu, L.T.; Chu, K.H. Characterization of an ovary-specific glutathione peroxidase from the shrimp Metapenaeus ensis and its role in crustacean reproduction (2010), Comp. Biochem. Physiol. B, 155, 26-33.
[Espinoza 2008] Espinoza, S.E.; Guo, H.; Fedarko, N.; DeZern, A.; Fried, L.P.; Xue, Q.L.; Leng, S.; Beamer, B.; Walston, J.D. Glutathione peroxidase enzyme activity in aging (2008), J. Gerontol. A Biol. Sci. Med. Sci., 63, 505-509.
[He 2009] He, T.; Joyner, M.J.; Katusic, Z.S. Aging decreases expression and activity of glutathione peroxidase-1 in human endothelial progenitor cells (2009), Microvasc. Res., 78, 447-452.
[Chung 2009] Chung, S.S.; Kim, M.; Youn, B.S.; Lee, N.S.; Park, J.W.; Lee, I.K.; Lee, Y.S.; Kim, J.B.; Cho, Y.M.; Lee, H.K.; Park, K.S. Glutathione peroxidase 3 mediates the antioxidant effect of peroxisome proliferator-activated receptor gamma in human skeletal muscle cells (2009), Mol. Cell. Biol., 29, 20-30.
[Haluskova 2009] Haluskova, L.; Valentovicova, K.; Huttova, J.; Mistrik, I.; Tamas, L. Effect of abiotic stresses on glutathione peroxidase and glutathione S-transferase activity in barley root tips (2009), Plant Physiol. Biochem., 47, 1069-1074.
[Takata 2009] Takata, Y.; Morris, J.S.; King, I.B.; Kristal, A.R.; Lin, D.W.; Peters, U. Correlation between selenium concentrations and glutathione peroxidase activity in serum and human prostate tissue (2009), Prostate, 69, 1635-1642.
[Dimastrogiovanni 2009] Dimastrogiovanni, D.; Anselmi, M.; Miele, A.E.; Boumis, G.; Petersson, L.; Angelucci, F.; Nola, A.D.; Brunori, M.; Bellelli, A. Combining crystallography and molecular dynamics: The case of Schistosoma mansoni phospholipid glutathione peroxidase (2009), Proteins, 78, 259-270.
[Yang 2010] Yang, W.H.; Park, S.Y.; Ji, S.; Kang, J.G.; Kim, J.-E.; Song, H.; Mook-Jung, I.; Choe, K.-M.; Cho, J.W. O-GlcNAcylation regulates hyperglycemia-induced GPX1 activation (2010), Biochem. Biophys. Res. Commun., 391, 756-761.
[Westphal 2009] Westphal, K.; Stangl, V.; Faehling, M.; Dreger, H.; Weller, A.; Baumann, G.; Stangl, K.; Meiners, S. Human-specific induction of glutathione peroxidase-3 by proteasome inhibition in cardiovascular cells (2009), Free Radic. Biol. Med., 47, 1652-1660.
[Franco 2009] Franco, J.L.; Posser, T.; Dunkley, P.R.; Dickson, P.W.; Mattos, J.J.; Martins, R.; Bainy, A.C.; Marques, M.R.; Dafre, A.L.; Farina, M. Methylmercury neurotoxicity is associated with inhibition of the antioxidant enzyme glutathione peroxidase (2009), Free Radic. Biol. Med., 47, 449-457.
[Liu 2011] Liu, K.; Zhao, Y.; Chen, F.; Gu, Z.; Bu, G. Enhanced glutathione peroxidases (GPx) activity in young barley seedlings enriched with selenium (2011), Afr. J. Biotechnol., 10, 11483-11487.
[Wang 2012] Wang, L.; Harris, S.M.; Espinoza, H.M.; McClain, V.; Gallagher, E.P. Characterization of phospholipid hydroperoxide glutathione metabolizing peroxidase (gpx4) isoforms in Coho salmon olfactory and liver tissues and their modulation by cadmium (2012), Aquat. Toxicol., 114-115, 134-141.
[Pilarczyk 2012] Pilarczyk, B.; Jankowiak, D.; Tomza-Marciniak, A.; Pilarczyk, R.; Sablik, P.; Drozd, R.; Tylkowska, A.; Skolmowska, M. Selenium concentration and glutathione peroxidase (GSH-Px) activity in serum of cows at different stages of lactation (2012), Biol. Trace Elem. Res., 147, 91-96.
[Doyen 2012] Doyen, P.; Rodius, F.; Lhoste, L.; Hoffmann, L.; Cauchie, H.M. Identification and mRNA expression of pi-class glutathione S-transferase and selenium-dependent glutathione peroxidase in the gudgeon Gobio gobio exposed to PCB 77 (2012), Comp. Biochem. Physiol. C, 155, 300-306.
[Zhang 2011] Zhang, L.; Liu, X.; Chen, L.; You, L.; Pei, D.; Cong, M.; Zhao, J.; Li, C.; Liu, D.; Yu, J.; Wu, H. Transcriptional regulation of selenium-dependent glutathione peroxidase from Venerupis philippinarum in response to pathogen and contaminants challenge (2011), Fish Shellfish Immunol., 31, 831-837.
[Xia 2013] Xia, X.F.; Zheng, J.J.; Shao, G.M.; Wang, J.L.; Liu, X.S.; Wang, Y.F. Cloning and functional analysis of glutathione peroxidase gene in red swamp crayfish Procambarus clarkii (2013), Fish Shellfish Immunol., 34, 1587-1595.
[Duan 2013] Duan, Y.; Liu, P.; Li, J.; Li, J.; Chen, P. Expression profiles of selenium dependent glutathione peroxidase and glutathione S-transferase from Exopalaemon carinicauda in response to Vibrio anguillarum and WSSV challenge (2013), Fish Shellfish Immunol., 35, 661-670.
[Maseko 2014] Maseko, T.; Howell, K.; Dunshea, F.; Ng, K. Selenium-enriched Agaricus bisporus increases expression and activity of glutathione peroxidase-1 and expression of glutathione peroxidase-2 in rat colon (2014), Food Chem., 146, 327-333.
[Branco 2012] Branco, V.; Canario, J.; Lu, J.; Holmgren, A.; Carvalho, C. Mercury and selenium interaction in vivo: effects on thioredoxin reductase and glutathione peroxidase (2012), Free Radic. Biol. Med., 52, 781-793.
[Passaia 2013] Passaia, G.; Spagnolo Fonini, L.; Caverzan, A.; Jardim-Messeder, D.; Christoff, A.P.; Gaeta, M.L.; de Araujo Mariath, J.E.; Margis, R.; Margis-Pinheiro, M. The mitochondrial glutathione peroxidase GPX3 is essential for H2O2 homeostasis and root and shoot development in rice (2013), Plant Sci., 208, 93-101.
[Nogales 2013] Nogales, F.; Ojeda, M.L.; Fenutria, M.; Murillo, M.L.; Carreras, O. Role of selenium and glutathione peroxidase on development, growth, and oxidative balance in rat offspring (2013), Reproduction, 146, 659-667.
[Jiao 2015] Jiao, S.; Yin, Y.; Zhang, R.; Zhong, S.; Wang, X.; Zhang, L.; Yang, L. Solvent-dependent catalytic behavior of telluride-containing guest artificial glutathione peroxidase using cumene hydroperoxide and 3-carboxyl-4-nitrobenzenethiol as substrates (2015), Asian J. Chem., 27, 2665-2668 .
[Yin 2015] Yin, Y.; Jiao, S.; Wang, Y.; Zhang, R.; Shi, Z.; Hu, X. Construction of a artificial glutathione peroxidase with temperature-dependent activity based on a supramolecular graft copolymer (2015), ChemBioChem, 16, 670-676 .
[Guan 2017] Guan, T.; Song, J.; Wang, Y.; Guo, L.; Yuan, L.; Zhao, Y.; Gao, Y.; Lin, L.; Wang, Y.; Wei, J. Expression and characterization of recombinant bifunctional enzymes with glutathione peroxidase and superoxide dismutase activities (2017), Free Radic. Biol. Med., 110, 188-195 .
[Guo 2015] Guo, X.; Song, J.; Guan, T.; Wang, S.; Wang, Y.; Meng, Y.; Guo, J.; Li, T.; Ma, C.; Wei, J. Characterization of recombinant human gastrointestinal glutathione peroxidase mutant produced in Escherichia coli (2015), Free Radic. Res., 49, 228-235 .
[Guo 2014] Guo, X.; Yu, Y.; Liu, X.; Zhang, Y.; Guan, T.; Xie, G.; Wei, J. Heterologous expression and characterization of human cellular glutathione peroxidase mutants (2014), IUBMB Life, 66, 212-219 .
[Wang 2014] Wang, L.; Zou, H.; Dong, Z.; Zhou, L.; Li, J.; Luo, Q.; Zhu, J.; Xu, J.; Liu, J. Temperature-driven switching of the catalytic activity of artificial glutathione peroxidase by the shape transition between the nanotubes and vesicle-like structures (2014), Langmuir, 30, 4013-4018 .
[Kang 2014] Kang, J.M.; Ju, H.L.; Sohn, W.M.; Na, B.K. Characterization of biochemical properties of a selenium-independent glutathione peroxidase of Cryptosporidium parvum (2014), Parasitology, 141, 570-578 .
[Song 2014] Song, J.; Yu, Y.; Xing, R.; Guo, X.; Liu, D.; Wei, J.; Song, H. Unglycosylated recombinant human glutathione peroxidase 3 mutant from Escherichia coli is active as a monomer (2014), Sci. Rep., 4, 6698 .
[Li 2016] Li, M.; Wang, J.; Song, S.; Li, C. Molecular characterization of a novel nitric oxide synthase gene from Portunus trituberculatus and the roles of NO/O2(-)- generating and antioxidant systems in host immune responses to Hematodinium (2016), Fish Shellfish Immunol., 52, 263-277 .
[Wang 2017b] Wang, X.; Fang, G.; Yang, J.; Li, Y. A thioredoxin-dependent glutathione peroxidase (OsGPX5) is required for rice normal development and salt stress tolerance (2017), Plant Mol. Biol. Rep., 35, 333-342 .
[Ferro 2020] Ferro, D.; Bakiu, R.; Pucciarelli, S.; Miceli, C.; Vallesi, A.; Irato, P.; Santovito, G. Molecular characterization, protein-protein interaction network, and evolution of four glutathione peroxidases from Tetrahymena thermophila (2020), Antioxidants (Basel), 9, 1-15 .
[Badr 2021] Badr, H.; El-Baz, A.; Mohamed, I.; Shetaia, Y.; El-Sayed, A.S.A.; Sorour, N. Bioprocess optimization of glutathione production by Saccharomyces boulardii biochemical characterization of glutathione peroxidase (2021), Arch. Microbiol., 203, 6183-6196 .
[Chafik 2019] Chafik, A.; Essamadi, A.; Celik, S.; Solak, K.; Mavi, A. Characterization of an interesting selenium-dependent glutathione peroxidase (Se-GPx) protecting cells against environmental stress The Camelus dromedarius erythrocytes Se-GPx (2019), Biocatal. Agricult. Biotechnol., 18, 101000 .
[Razygraev 2018] Razygraev, A.; Yushina, A.; Titovich, I. A method of measuring glutathione peroxidase activity in murine brain in pharmacological experiments (2018), Bull. Exp. Biol. Med., 165, 292-295 .
[Lee 2019] Lee, W.; Chen, Y.; Chu, Y.; Chien, D. Comparison of glutathione peroxidase-3 protein expression and enzyme bioactivity in normal subjects and patients with sepsis (2019), Clin. Chim. Acta, 489, 177-182 .
[Cheng 2020] Cheng, C.; Ma, H.; Deng, Y.; Feng, J.; Chen, X.; Guo, Z. Glutathione peroxidase 3 in the mud crab Scylla paramamosain Characterization and regulation under nitrite stress (2020), Comp. Biochem. Physiol. C Toxicol. Pharmacol., 229, 108673 .
[Yun 2019] Yun, J.; Zhao, Z.; Yan, X.; Vatamaniuk, M.; Lei, X. Glutathione peroxidase-1 inhibits transcription of regenerating islet-derived protein-2 in pancreatic islets (2019), Free Radic. Biol. Med., 134, 385-393 .
[Ramadhani 2022] Ramadhani, D.; Suvifan, V.; Purnami, S.; Rahajeng, N.; Lusiyanti, Y.; Wanandi, S.; Wibowo, H.; Miura, T.; Syaifudin, M. Superoxide dismutase and glutathione peroxidase activities in a population exposed to high indoor radon concentration a preliminary report (2022), Free Radic. Res., 55, 1094-1103 .
[Guerriero 2019] Guerriero, G.; Parisi, C.; Abdel-Gawad, F.; Hentati, O.; DErrico, G. Seasonal and pharmaceutical-induced changes in selenoprotein glutathione peroxidase 4 activity in the reproductive dynamics of the soil biosentinel Podarcis sicula (Chordata Reptilia) (2019), Mol. Reprod. Dev., 86, 1378-1387 .